MNXR95736: Aldehyde dehydrogenase tridecanal NAD

Reaction: NADH + H(+) + tridecanoic acid = tridecanal + NAD(+) + H2O
Mass and charge balanced.

The same reaction in each source database:
- BiGG ALDD13 (Aldehyde dehydrogenase tridecanal NAD): 2 H+ + Nicotinamide adenine dinucleotide - reduced + Tridecanoate C13H25O2 = H2O H2O + Nicotinamide adenine dinucleotide + Tridecanal C13H26O
- ModelSEED rxn09959 (aldehyde dehydrogenase (tridecanal, NAD); ALDD13): H2O + NAD + Tridecanal = NADH + 2 H+ + Tridecanoate
